Organism: Staphylococcus aureus

Member: D-alanine--D-alanyl carrier protein ligase, gene dltA, UniProt P0C397, EC 6.2.1.54
  holo-[D-alanyl-carrier protein] + D-alanine + ATP = D-alanyl-[D-alanyl-carrier protein] + AMP + diphosphate [RHEA:55132]
  Location: Cytoplasm
  Evidence for the pathway: by sequence model
Member: D-alanyl carrier protein, gene dltC, UniProt P0C426
  Location: Cytoplasm
  Function: Carrier protein involved in the D-alanylation of lipoteichoic acid (LTA). The loading of thioester-linked D-alanine onto DltC is catalyzed by D-alanine--D-alanyl carrier protein ligase DltA. The DltC-carried D-alanyl group is further transferred to cell membrane phosphatidylglycerol (PG) by forming an ester bond, probably catalyzed by DltD. D-alanylation of LTA plays an important role in modulating the properties of the cell wall in Gram-positive bacteria, influencing the net charge of the cell wall.
  Evidence for the pathway: by sequence model

Pathway: lipoteichoic acid biosynthesis (cell wall biogenesis) in Staphylococcus aureus.
